MNXR97767: Poly-(3-hydroxyalkanoate) depolymerase

Reaction: Medium-chain length Polyhydroxyalkanoate growing. + (R)-Hydroxydecanoyl-CoA = C10:0-Medium-chain length Polyhydroxyalkanoate. + CoA
Not balanced or not checked.

The same reaction in each source database:
- BiGG DPHAPC100: (R)-Hydroxydecanoyl-CoA + Medium-chain length Polyhydroxyalkanoate growing. = Coenzyme A + C10:0-Medium-chain length Polyhydroxyalkanoate.
- BiGG PHAPC100: Coenzyme A + C10:0-Medium-chain length Polyhydroxyalkanoate. = (R)-Hydroxydecanoyl-CoA + Medium-chain length Polyhydroxyalkanoate growing.
- ModelSEED rxn12759 (Poly-(3-hydroxyalkanoate) depolymerase; PHAPC100; Poly-(3-hydroxyalkanoate) polymerase): CoA + C10:0-Medium-chain length Polyhydroxyalkanoate. = Medium-chain length Polyhydroxyalkanoate growing. + (R)-Hydroxydecanoyl-CoA
